MNXR173436: (2E,6E)-farnesyl-diphosphate:isopentenyl-diphosphate cistransferase (adding 10-55 isopentenyl units)

Reaction: diphosphate + ditrans,polycis-pentaprenyl diphosphate = (2E,6E)-farnesyl diphosphate + isopentenyl diphosphate
Not balanced or not checked.
EC numbers: 2.5.1.87 (ditrans,polycis-polyprenyl diphosphate synthase [(2E,6E)-farnesyl diphosphate specific])

The same reaction in each source database:
- ModelSEED rxn15542 ((2E,6E)-farnesyl-diphosphate:isopentenyl-diphosphate cistransferase (adding 10-55 isopentenyl units); R05556): Isopentenyldiphosphate + Farnesyldiphosphate = PPi + Dehydrodolichol diphosphate
